Possible model for the interaction between A
The Aspergillus fumigatus SchASCH9 kinase modulates SakAHOG1 MAP kinase activity and it is essential for virulence. Patrícia Alves de Castro, et al. Mol Microbiol. ;102(4):642-671. PMC5207228, F12

A possible model for the interaction between A. fumigatus SchA, calcineurin/CrzA and SakA/MpkC during nutrient sensing and osmotic stress. A. fumigatus TOR phosphorylates SchA and Rps6 SchA during nutrient sensing or osmotic stress. SchA also phosphorylates Rps6 and other targets, and activates unknown transcription factors (UTF). UTFs will be transported to the nucleus via importins and bind to upstream regulatory elements (URE), activating targets related to ribosome biogenesis, iron assimilation, ornithine, amino acids biosynthesis, osmotic stress response and sphingolipids biosynthesis. Upon osmotic stress, there is an increased (Ca +2) released in the cytoplasm, activating the calcineurin complex (CalA and CalB are the catalytic and regulatory subunits respectively) that will dephosphorylate the transcription factor CrzA. CrzA will be transported to the nucleus via importins and bind to UREs, activating genes encoding MAP kinases of the HOG/SakA pathway and proteins of the two-component system (TCS). Upon increased (Ca +2), CrzA binds to the schA URE activating transcriptionally this gene. It is not known if there is any interaction between TOR and calcineurin/CrzA. The MAPK SakA and MpkC are controlled by TOR and will be translocated to the nucleus upon nutrient sensing or osmotic stress and will interact with the chromatin. It is likely MpkC modulates SakA and both phosphorylate several of the UTFs to activate them as transcription factors.
